Organism: Homo sapiens
Source: CollecTRI2
Regulator class: DNA-binding transcription factor
Content: signed links from curated resources and from text mining of abstracts (ExTRI2); counts in brackets are statements of an increase or a decrease

Activated targets (7):
- DDIT4 (DNA damage inducible transcript 4): ExTRI2; PMID 34907345
- PNRC1 (proline rich nuclear receptor coactivator 1): ExTRI2; PMID 34197623
- PDCD4 (programmed cell death 4): ExTRI2; PMID 34197623
- PIK3IP1 (phosphoinositide-3-kinase interacting protein 1): ExTRI2; PMID 34197623
- SOCS3 (suppressor of cytokine signaling 3): ExTRI2 (6 up, 0 down); PMID 36753521, 37657555
- ABCA1 (ATP binding cassette subfamily A member 1): ExTRI2 (2 up, 0 down); PMID 33578049
- MXD4 (MAX dimerization protein 4): ExTRI2; PMID 34197623

Repressed targets (2):
- MTOR (mechanistic target of rapamycin kinase): ExTRI2; PMID 34907345
- AKT1 (AKT serine/threonine kinase 1): ExTRI2 (0 up, 2 down); PMID 34907345

Targets with no sign in the literature, given a positive sign by the database's default rules (1):
- TP53 (tumor protein p53): ExTRI2; PMID 34197623

Regulator: RFX7 (regulatory factor X7)
